# hsa-miR-4664-3p

Organism: Homo sapiens
Source: miRTarBase
Content: experimentally tested microRNA to target interactions; genes are those of the organism named

Weak evidence from HITS-CLIP, PMID 23824327 (3):
DUSP22, FANCA, SUMO2

Weak evidence from PAR-CLIP, PMID 20371350 (2):
- UTP15 (UTP15 small subunit processome component)
- SACK1C (scaffolding CK1 anchoring protein C)

Weak evidence from PAR-CLIP, PMID 23592263 (1):
- KANSL1 (KAT8 regulatory NSL complex subunit 1)

Weak evidence from PAR-CLIP, PMID 26701625 (2):
CASTOR2, PRSS8
